Anchoring fibril formation

Organism: Homo sapiens
Source: Reactome R-HSA-2214320; GO: collagen fibril organization (GO:0030199)

Collagen VII forms anchoring fibrils, composed of antiparallel dimers that connect the dermis to the epidermis (Bruckner-Tuderman 2009, Has & Kern 2010). During fibrillogenesis, the nascent type VII procollagen molecules dimerize in an antiparallel manner. The C-propeptide is then removed by Bone morphogenetic protein 1 (Rattenholl et al. 2002) and the processed antiparallel dimers laterally aggregate (Villone et al. 2008, Gordon & Hahn 2010).
PMID: 19116634, 19945617, 19693541, 19945621, 18599485, 11986329

Part of: Assembly of collagen fibrils and other multimeric structures

Steps in order:

1. Collagen type VII dimerization
Inputs: 2 Collagen alpha-1(VII) trimer
Outputs: Collagen type VII hexamer
Location: extracellular region
Collagen VII triple-helices form an anti-parallel dimer, associating through disulfide bonds formed in a 60-nm overlap (NC2 domain) of the amino terminal triple helical ends. A portion of this region is proteolytically removed (Morris et al. 1986, Chen et al. 2001) prior to aggregation of dimers into anchoring fibrils (Lundstrum et al. 1986).
Where:
  Collagen alpha-1(VII) trimer = complex of 3 Collagen alpha-1(VII) chains
  Collagen alpha-1(VII) chains = any of 3x4Hyp-3Hyp-GalHyl-COL7A1, 3x4Hyp-3Hyp-5Hyl-COL7A1, 3x4Hyp-3Hyp-GlcGalHyl-COL7A1, 3x4Hyp-3Hyp-COL7A1, 3x4Hyp-GalHyl-COL7A1, 3x4Hyp-5Hyl-COL7A1, 3x4Hyp-GlcGalHyl-COL7A1, 3x4Hyp-COL7A1, GalHyl-COL7A1, 5Hyl-COL7A1, COL7A1, GlcGalHyl-COL7A1
  3x4Hyp-3Hyp-GalHyl-COL7A1: with 3 x (2S,4R)-4-hydroxyproline, (2S,3S)-3-hydroxyproline, O5-galactosyl-L-hydroxylysine
  3x4Hyp-3Hyp-5Hyl-COL7A1: with 3 x (2S,4R)-4-hydroxyproline, (2S,3S)-3-hydroxyproline, (2S,5R)-5-hydroxylysine
  3x4Hyp-3Hyp-GlcGalHyl-COL7A1: with 3 x (2S,4R)-4-hydroxyproline, (2S,3S)-3-hydroxyproline, O5-glucosylgalactosyl-L-hydroxylysine
  3x4Hyp-3Hyp-COL7A1: with 3 x (2S,4R)-4-hydroxyproline, (2S,3S)-3-hydroxyproline
  3x4Hyp-GalHyl-COL7A1: with 3 x (2S,4R)-4-hydroxyproline, O5-galactosyl-L-hydroxylysine
  3x4Hyp-5Hyl-COL7A1: with 3 x (2S,4R)-4-hydroxyproline, (2S,5R)-5-hydroxylysine
  3x4Hyp-GlcGalHyl-COL7A1: with 3 x (2S,4R)-4-hydroxyproline, O5-glucosylgalactosyl-L-hydroxylysine
  3x4Hyp-COL7A1: with 3 x (2S,4R)-4-hydroxyproline
  GalHyl-COL7A1: with O5-galactosyl-L-hydroxylysine
  5Hyl-COL7A1: with (2S,5R)-5-hydroxylysine
  GlcGalHyl-COL7A1: with O5-glucosylgalactosyl-L-hydroxylysine
  Collagen type VII hexamer = complex of 2 Collagen alpha-1(VII) trimer
PMID: 3013874, 11274208, 11986329, 3082888
Followed by: step 2

2. Cleavage of collagen VII NC2 region by BMP1
Inputs: Collagen type VII hexamer
Outputs: 6 Collagen alpha-1(VII) NC2 region + Collagen type VII -NC2 hexamer
Location: extracellular region
Catalyst: Collagen type VII NC2 proteinases, serine-type endopeptidase activity (EC 3.4.21.-)
Bone morphogenetic protein-1 (BMP1) cleaves the C-terminal propeptide from human procollagen VII within the NC2 domain at the BMP1 consensus cleavage site SYAA|DTAG. Mammalian tolloid-like (mTLL)-1 and -2 can substitute for BMP1 (Ratttenholl et al. 2002).
Where:
  Collagen alpha-1(VII) NC2 region = any of 3x4Hyp-3Hyp-GalHyl-COL7A1(2822-2944), 3x4Hyp-3Hyp-5Hyl-COL7A1(2822-2944), 3x4Hyp-3Hyp-GlcGalHyl-COL7A1(2822-2944), 3x4Hyp-3Hyp-COL7A1(2822-2944), 3x4Hyp-GalHyl-COL7A1(2822-2944), 3x4Hyp-5Hyl-COL7A1(2822-2944), 3x4Hyp-GlcGalHyl-COL7A1(2822-2944), 3x4Hyp-COL7A1(2822-2944), GalHyl-COL7A1(2822-2944), 5Hyl-COL7A1(2822-2944), COL7A1(2822-2944), GlcGalHyl-COL7A1(2822-2944)
  3x4Hyp-3Hyp-GalHyl-COL7A1(2822-2944): with 3 x (2S,4R)-4-hydroxyproline, (2S,3S)-3-hydroxyproline, O5-galactosyl-L-hydroxylysine
  3x4Hyp-3Hyp-5Hyl-COL7A1(2822-2944): with 3 x (2S,4R)-4-hydroxyproline, (2S,3S)-3-hydroxyproline, (2S,5R)-5-hydroxylysine
  3x4Hyp-3Hyp-GlcGalHyl-COL7A1(2822-2944): with 3 x (2S,4R)-4-hydroxyproline, (2S,3S)-3-hydroxyproline, O5-glucosylgalactosyl-L-hydroxylysine
  3x4Hyp-3Hyp-COL7A1(2822-2944): with 3 x (2S,4R)-4-hydroxyproline, (2S,3S)-3-hydroxyproline
  3x4Hyp-GalHyl-COL7A1(2822-2944): with 3 x (2S,4R)-4-hydroxyproline, O5-galactosyl-L-hydroxylysine
  3x4Hyp-5Hyl-COL7A1(2822-2944): with 3 x (2S,4R)-4-hydroxyproline, (2S,5R)-5-hydroxylysine
  3x4Hyp-GlcGalHyl-COL7A1(2822-2944): with 3 x (2S,4R)-4-hydroxyproline, O5-glucosylgalactosyl-L-hydroxylysine
  3x4Hyp-COL7A1(2822-2944): with 3 x (2S,4R)-4-hydroxyproline
  GalHyl-COL7A1(2822-2944): with O5-galactosyl-L-hydroxylysine
  5Hyl-COL7A1(2822-2944): with (2S,5R)-5-hydroxylysine
  GlcGalHyl-COL7A1(2822-2944): with O5-glucosylgalactosyl-L-hydroxylysine
  Collagen type VII -NC2 hexamer = complex of 2 Collagen type VII -NC2 trimer
  Collagen type VII -NC2 trimer = complex of 3 Collagen alpha-1(VII) -NC2 chains
  Collagen alpha-1(VII) -NC2 chains = any of 3x4Hyp-3Hyp-GalHyl-COL7A1 -NC2, 3x4Hyp-3Hyp-5Hyl-COL7A1(17-2821), 3x4Hyp-3Hyp-GlcGalHyl-COL7A1(17-2821), 3x4Hyp-3Hyp-COL7A1(17-2821), 3x4Hyp-GalHyl-COL7A1(17-2821), 3x4Hyp-5Hyl-COL7A1(17-2821), 3x4Hyp-GlcGalHyl-COL7A1(17-2821), 3x4Hyp-COL7A1(17-2821), GalHyl-COL7A1(17-2821), 5Hyl-COL7A1(17-2821), COL7A1(17-2821), GlcGalHyl-COL7A1(17-2821)
  3x4Hyp-3Hyp-GalHyl-COL7A1 -NC2: with 3 x (2S,4R)-4-hydroxyproline, (2S,3S)-3-hydroxyproline, O5-galactosyl-L-hydroxylysine
  3x4Hyp-3Hyp-5Hyl-COL7A1(17-2821): with 3 x (2S,4R)-4-hydroxyproline, (2S,3S)-3-hydroxyproline, (2S,5R)-5-hydroxylysine
  3x4Hyp-3Hyp-GlcGalHyl-COL7A1(17-2821): with 3 x (2S,4R)-4-hydroxyproline, (2S,3S)-3-hydroxyproline, O5-glucosylgalactosyl-L-hydroxylysine
  3x4Hyp-3Hyp-COL7A1(17-2821): with 3 x (2S,4R)-4-hydroxyproline, (2S,3S)-3-hydroxyproline
  3x4Hyp-GalHyl-COL7A1(17-2821): with 3 x (2S,4R)-4-hydroxyproline, O5-galactosyl-L-hydroxylysine
  3x4Hyp-5Hyl-COL7A1(17-2821): with 3 x (2S,4R)-4-hydroxyproline, (2S,5R)-5-hydroxylysine
  3x4Hyp-GlcGalHyl-COL7A1(17-2821): with 3 x (2S,4R)-4-hydroxyproline, O5-glucosylgalactosyl-L-hydroxylysine
  3x4Hyp-COL7A1(17-2821): with 3 x (2S,4R)-4-hydroxyproline
  GalHyl-COL7A1(17-2821): with O5-galactosyl-L-hydroxylysine
  5Hyl-COL7A1(17-2821): with (2S,5R)-5-hydroxylysine
  GlcGalHyl-COL7A1(17-2821): with O5-glucosylgalactosyl-L-hydroxylysine
  Collagen type VII NC2 proteinases = any of TLL1, TLL2, BMP1
PMID: 11986329
Followed by: step 3

3. Formation of anchoring fibrils
Inputs: Collagen type VII -NC2 hexamer
Outputs: Collagen type VII fibril
Location: extracellular region
Collagen VII forms anchoring fibrils, composed of antiparallel dimers that connect the dermis to the epidermis (Bruckner-Tuderman 2009). During fibrillogenesis, the nascent type VII procollagen molecules dimerize in an antiparallel manner. The C-propeptides are then removed by bone morphogenetic protein 1 (Rattenholl et al. 2002) and the processed antiparallel dimers laterally aggregate (Gordon & Hahn 2010).
PMID: 19116634, 19693541, 11986329
Followed by: step 4

4. Collagen type VII binds laminin-322 and collagen IV
Inputs: Laminin-332 + Collagen type I fibril + Collagen IV + Collagen type VII fibril
Outputs: Anchoring fibril complex
Location: extracellular region
Anchoring fibrils are structures in skin that consist largely of collagen VII. They extend from the epidermal basement membrane to the dermal stroma where they connect with reticular fibre bundles, largely composed of collagen III (Fleischmajer et al. 1980). The long loop region of collagen VII entraps fibrillar collagens in the papillary dermis (Burgeson 1993). Type VII collagen binds laminin-332 (laminin-5) through the beta3 short arm, and also binds both type IV collagen and interstitial banded collagen fibrils - represented here by their major constituent, collagen I (Nakishima et al. 2005, Brittingham et al. 2006, Villone et al. 2008). Mutations of collagen VII are a cause of dystrophic epidermolysis bullosa, a blistering skin disease where separation occurs in the dermis at the level of anchoring fibrils (Chung & Uitto 2010, Uitto et al. 2010).
Where:
  Laminin-332 = complex of LAMC2, LAMB3, LAMA3
  Collagen IV = any of Collagen type IV alpha1.alpha1.alpha2 network, Collagen type IV alpha1.alpha2.alpha5.alpha6 network, Collagen type IV alpha3.alpha4.alpha5 network
  Anchoring fibril complex = complex of Laminin-332, Collagen type I fibril, Collagen IV, Collagen type VII fibril
PMID: 7410886, 8370960, 16272566, 19945621, 18599485, 20393479, 16563355

Participating genes (7): BMP1, COL7A1, LAMA3, LAMB3, LAMC2, TLL1, TLL2